Kinetic measurements of one enzymatic reaction
Actinidia chinensis: 3-dehydroquinate synthase (EC 4.2.3.4), DHQS (U3KRF2). Source: Fluorinated substrates result in variable leakage of a reaction intermediate during catalysis by dehydroquinate synthase (PMID 21387027).
  - forward direction; rate law Michaelis-Menten; recombinant; pH 6.8, 25 °C; concentration(unknown compound) 8.6e-08 M, kcat 0.5 ± 0.01 s^-1, Km(2-Dehydro-3-deoxy-D-arabino-heptonate 7-phosphate) 3.2e-06 ± 2e-07 M, concentration(2-Dehydro-3-deoxy-D-arabino-heptonate 7-phosphate) 5e-06 to 0.0005 M
Aspergillus nidulans: 3-dehydroquinate synthase (EC 4.2.3.4), aromA (P07547). Source: Biophysical and kinetic analysis of wild-type and site- directed mutants of the isolated and native dehydroquinate synthase domain of the AROM protein (PMID 15273308).
  - forward direction; rate law Sequential ordered multistep; recombinant; pH 7, 25 °C; concentration(2-Dehydro-3-deoxy-D-arabino-heptonate 7-phosphate) 0.00034 M, Km(2-Dehydro-3-deoxy-D-arabino-heptonate 7-phosphate) 2.1e-05 ± 2e-06 M
  - forward direction
  - forward direction; rate law Sequential ordered multistep; recombinant; pH 7, 25 °C; Km(2-Dehydro-3-deoxy-D-arabino-heptonate 7-phosphate) 9.3e-06 ± 9e-07 M, concentration(2-Dehydro-3-deoxy-D-arabino-heptonate 7-phosphate) 0.00034 M
Escherichia coli: 3-dehydroquinate synthase (EC 4.2.3.4), aroB (P07639). Source: Fluorinated substrates result in variable leakage of a reaction intermediate during catalysis by dehydroquinate synthase (PMID 21387027).
  - forward direction; rate law Michaelis-Menten; recombinant; pH 6.8, 25 °C; kcat 16 ± 0.2 s^-1, concentration(2-Dehydro-3-deoxy-D-arabino-heptonate 7-phosphate) 5e-07 to 4.2e-05 M, Km(2-Dehydro-3-deoxy-D-arabino-heptonate 7-phosphate) 5.7e-06 ± 2e-07 M, concentration(unknown compound) 7e-09 M
Escherichia coli: 3-dehydroquinate synthase (EC 4.2.3.4), aroB (P07639). Source: Dehydroquinate synthase: the role of divalent metal cations and of nicotinamide adenine dinucleotide in catalysis (PMID 2514789).
  - forward direction; cofactor NAD+, Co2+
  - forward direction; cofactor Co2+, NAD+; rate law Michaelis-Menten; recombinant; pH 6.5, 20 °C; concentration(unknown compound) 1.667e-08 katal l^-1, concentration(NAD+) 0.0002 M, concentration(Co2+) 5e-05 M, Km(2-Dehydro-3-deoxy-D-arabino-heptonate 7-phosphate) 6e-07 M
  - forward direction; cofactor NAD+, Co2+; rate law Michaelis-Menten; recombinant; pH 8.5, 20 °C; concentration(NAD+) 0.0002 M, concentration(Co2+) 5e-05 M, Km(2-Dehydro-3-deoxy-D-arabino-heptonate 7-phosphate) 5.5e-06 M, concentration(unknown compound) 1.667e-08 katal l^-1
  - forward direction; cofactor NAD+, Co2+; rate law Michaelis-Menten; recombinant; pH 7.75, 20 °C; concentration(unknown compound) 1.667e-08 katal l^-1, concentration(NAD+) 2.5e-08 to 5e-06 M, Km(NAD+) 8e-08 M, concentration(Co2+) 5e-05 M, concentration(2-Dehydro-3-deoxy-D-arabino-heptonate 7-phosphate) 0.0005 M
Pyrococcus furiosus: 3-dehydroquinate synthase (EC 4.2.3.4), aroB (Q8U0A8). Source: Fluorinated substrates result in variable leakage of a reaction intermediate during catalysis by dehydroquinate synthase (PMID 21387027).
  - forward direction; rate law Michaelis-Menten; recombinant; pH 6.7, 60 °C; concentration(unknown compound) 5.6e-08 M, kcat 3 ± 0.1 s^-1, concentration(2-Dehydro-3-deoxy-D-arabino-heptonate 7-phosphate) 1e-06 to 7e-05 M, Km(2-Dehydro-3-deoxy-D-arabino-heptonate 7-phosphate) 3.7e-06 ± 2e-07 M

Reaction: 2-Dehydro-3-deoxy-D-arabino-heptonate 7-phosphate <-> Phosphate + 3-Dehydroquinate (SABIO-RK)